Sfrp4 (MGI:MGI:892010)
Organism: Mus musculus
Type: Gene Ontology causal activity model

Annotated activities:
- Sfrp4 has Wnt-protein binding [sequence orthology: PMID 17462603]
- Sfrp4 acts causally upstream of or within positive regulation of canonical Wnt signaling pathway [sequence orthology: GO_REF:0000008]